Possible Homo sapiens genes, matched automatically to the figure's text: AHR, AIP, SRC, ARNT, AHRR, CYP1A2, CYP1B1, NQO1, MT-CO2

Caption: Outlines of the AhR signaling pathway. a) Inactive AhR is cytosolic and forms a complex together with chaperone proteins HSP90, Src, AIP, and p23. Binding between AhR and its ligand translocates the activated ligand-AhR complex into the nucleus, where it dissociates from its chaperone proteins. The complex heterodimerizes with AhR Nuclear Translocator (ARNT) and binds to Xenobiotic-Responsive Elements (XRE) in the promoter regions of target genes [173], enabling modulation of target gene expression by inducing mRNA transcription. Some target genes include CYP1A1, CYP1A2, CYP1B1, NAD(P)H quinone dehydrogenase 1 (NQO1), glutathione s-transferase (GST), UDP-Glucuronosyltransferase (UGT), and aryl hydrocarbon receptor repressor (AhRR). AhRR suppresses AhR activity through binding with ARNT and XRE [174-176]. b) Following exposure to a highly carcinogenic ligand, like 2,3,7,8-tetrachlorodibenzo-p-dioxin (TCDD), intracellular calcium concentrations increase, sourced extracellularly and from the endoplasmic reticulum [173]. TCDD induces functional activation of tyrosine kinase Src which is released from the AhR complex [177], altering cellular adhesion properties in the process by activating focal adhesion kinase (FAK) [177]. Calcium influx activates protein kinase C (PKCα) which phosphorylates phospholipase A2 (cPLA2), stimulating the production of arachidonic acid [173]. Src activation also activates mitogen-activated protein kinases (MAPK), ERK-1 and –2, allowing the transcription of cyclooxygenase-2 (COX2) which utilizes arachidonic acid to produce prostaglandins, ultimately modifying pathophysiological process like inflammation [173,178]. (Created with BioRender.com)
Paper: Targeting aryl hydrocarbon receptor to prevent cancer in barrier organs. Francoise Congues, et al. Biochem Pharmacol. 2024 May 24;223(NA). PMC11144369, F1
Pathway figure: Outlines of the AhR signaling pathway
